EC 6.2.1.63: L-arginine-[L-arginyl-carrier protein] ligase (BRENDA)
MetaCyc pathways: vanchrobactin biosynthesis

Protein in Vibrio anguillarum serovar O2: vabF (Q0E7C4) [Balado 2006]
Natural substrates and products in Vibrio anguillarum serovar O2: ATP + L-arginine + holo-[L-arginyl-carrier protein] -> AMP + diphosphate + L-arginyl-[L-arginyl-carrier protein] (the enzyme is involved in the biosynthesis of vanchrobactin) [Balado 2006]
Substrates and products in Vibrio anguillarum serovar O2: (L-arginyl)adenylate + holo-[L-arginyl-carrier protein] -> diphosphate + (L-arginyl)adenylate (the adenylation domain of the enzyme catalyses the activation of L-arginine to (L-arginyl) adenylate, followed by the transfer of the activated compound to the free thiol of a phosphopantetheine arm of a peptidyl-carrier protein domain) [Balado 2006]; ATP + L-arginine -> diphosphate + (L-arginyl)adenylate (the adenylation domain of the enzyme catalyses the activation of L-arginine to (L-arginyl) adenylate, followed by the transfer of the activated compound to the free thiol of a phosphopantetheine arm of a peptidyl-carrier protein domain) [Balado 2006]; ATP + L-arginine + holo-[L-arginyl-carrier protein] -> AMP + diphosphate + L-arginyl-[L-arginyl-carrier protein] (overall reaction. The adenylation domain of the enzyme catalyses the activation of L-arginine to (L-arginyl) adenylate, followed by the transfer of the activated compound to the free thiol of a phosphopantetheine arm of a peptidyl-carrier protein domain) [Balado 2006]
Function in Vibrio anguillarum serovar O2: malfunction (significant production of 2,3-dihydroxybenzoic acid (about 50% of that produced by the wild-type) is detected om in vabF-null mutant) [Balado 2006]; physiological function (the enzyme is involved in the biosynthesis of vanchrobactin, a chromosome-encoded siderophore) [Balado 2006]
Names used in Vibrio anguillarum serovar O2: vabF [Balado 2006]

References:
[Balado 2006] Balado, M.; Osorio, C.R.; Lemos, M.L. A gene cluster involved in the biosynthesis of vanchrobactin, a chromosome-encoded siderophore produced by Vibrio anguillarum (2006), Microbiology, 152, 3517-3528 .